Organism: Homo sapiens
Source: CORUM
Cell line: COS-1 cells; HeLa cells
Purification: two hybrid; coimmunoprecipitation; gst pull down; chromatin immunoprecipitation assay
Reference: PMID 15131260

Subunits (2):
- AR (androgen receptor): Androgen receptor
- LATS2 (large tumor suppressor kinase 2): Serine/threonine-protein kinase LATS2

Complex: AR-LATS2 complex
The interaction between LATS2 and the androgen receptor (AR) is ligand-enhanced. LATS2 inhibits androgen-regulated gene expression by a mechanism that involves the inhibition of AR N- and C-terminal interaction.
Functions: nucleus; regulation of DNA-templated transcription; cellular response to steroid hormone stimulus
Drugs: Using luciferase reporter gene experiments in the human prostate cancer cell line 22Rv1, it was shown that (the non-FDA approved drug) Metribolone (R1881) increases the activity of the AR-LATS2 complex (PMID: 15131260). However, LATS2 acts as co-repressor of the androgen receptor.
